Candidate Homo sapiens genes, from OCR of the figure and alias matching: PALD1

Caption: CO-induced transcriptomic changes of genes involved in the TCA (Krebs) cycle, glycolytic pathways, and O2-dependent electron transport pathways in aerobic and anaerobic conditions. (A) The major routes of carbon flow through the Embden–Meyerhof pathway and Krebs cycle are shown. (B) Reducing equivalents from NADH are fed via two NADH dehydrogenases (Ndh, Nuo) to a quinone pool (Q) and thence to one of three terminal oxidases (cytochromes bd-I, bd-II, and bo′). Each block of color strips indicates a single gene involved in the reaction step shown and, within each block, the vertical strips show (from left to right) changes in gene expression at the sampling points (2.5, 5, 10, 20, 40, and 80 min after introducing CO gas). Changes in gene expression are illustrated by the heat map (right): blue color indicates a gene that is downregulated, red color indicates upregulation, and yellow color indicates no change in transcriptomic level. TCA, tricarboxylic acid. To see this illustration in color, the reader is referred to the web version of this article at www.liebertpub.com/ars
Paper: Carbon Monoxide Gas Is Not Inert, but Global, in Its Consequences for Bacterial Gene Expression, Iron Acquisition, and Antibiotic Resistance. Lauren K. Wareham, et al. Antioxid Redox Signal. 2016 Jun 10;24(17):1013-1028. PMC4921903, F2
Pathway figure: Carbon Monoxide Gas Is Not Inert, but Global, in Its Consequences for Bacterial Gene Expression, Iron Acquisition, and Antibiotic Resistance
